Relations of Homo sapiens SMARCA4 in Comparative Toxicogenomics Database, through Pathway Commons
Gene-to-gene relations here were derived automatically, often by joining two papers through a shared chemical. They need not mean that one gene acts on the other.

SMARCA4 controls expression of COL7A1 [PMID 30381462]; CYP1A1 [PMID 18842620]; FOS [PMID 19609353]; HMOX1; HSF1 [PMID 30309986]; IL6 [PMID 21104991]; LAMC2 [PMID 30381462]; MYC [PMID 19571879, 19609353].
SMARCA4 has its expression controlled by NOG [PMID 27188386].
SMARCA4 has its state changed by AKR1C3 [PMID 18487222, 19010312]; CGB3 [PMID 8263139, 18487222]; CGB5 [PMID 8263139, 18487222]; CGB8 [PMID 8263139, 18487222]; FSHB [PMID 8263139, 18487222]; LHB [PMID 8263139, 18487222]; PHB1 [PMID 18487222]; PRL [PMID 2943108, 18487222].
SMARCA4 is affected by 17beta-estradiol [PMID 16705744, 19167446]; 17beta-hydroxy-5alpha-androstan-3-one [PMID 18487222]; 2,3,7,8-tetrachlorodibenzodioxine [PMID 18842620]; Arsenic [PMID 25304211]; Arsenic Trioxide [PMID 20458559]; Benzo[ghi]perylene [PMID 35182551]; Copper [PMID 31162603]; FR900359 [PMID 37730182]; N(alpha)-methyl-L-tryptophan [PMID 31054353]; Selenium [PMID 19244175]; Zinc deficiency [PMID 18593933]; acrolein [PMID 32699268]; aflatoxin B1 [PMID 30157460]; all-trans-retinoic acid [PMID 24977338, 33167477]; alpha-pinene [PMID 32699268]; atrazine [PMID 22378314, 25929836]; benzo[a]pyrene [PMID 30157460]; benzo[e]pyrene [PMID 30157460]; bicalutamide [PMID 18487222]; caffeine [PMID 35688186]; chelator [PMID 31162603]; cisplatin [PMID 27392435, 27594783]; cobalt dichloride [PMID 19320972, 30381462]; coumarin [PMID 35688186]; crocidolite asbestos [PMID 29523930].
SMARCA4 is affected by cyclosporin A [PMID 22147139, 25562108]; dicrotophos [PMID 28302478]; dorsomorphin [PMID 27188386]; ethyl methanesulfonate [PMID 23649840]; fulvestrant [PMID 24169358]; gallic acid [PMID 34408198]; genistein [PMID 16705744]; graphene oxide [PMID 33219560, 33219585]; hexadecanoic acid [PMID 28073184]; ivermectin [PMID 32959892]; methapyrilene [PMID 30157460]; methyl methanesulfonate [PMID 23649840]; methylmercury chloride [PMID 23179753, 26272509, 27188386]; motexafin gadolinium [PMID 16357179]; ozone [PMID 32699268]; paracetamol [PMID 21420995, 33387578]; poly(propyleneimine) analog [PMID 16308212]; quercetin [PMID 35688186]; ribonucleotide; silicon dioxide [PMID 25895662]; sodium arsenite [PMID 34032870]; temozolomide [PMID 31758290]; tunicamycin [PMID 22378314]; valproic acid [PMID 25979313, 28001369, 29154799]; volatile organic compound [PMID 32699268].
SMARCA4 is affected by vorinostat [PMID 27188386]; zinc acetate [PMID 16357179].
SMARCA4 is in a complex with AR; BRD4; COL13A1; COL7A1; CYP1A1; CYP1B1; HMOX1; IL6; KLK3; SMARCA2 [PMID 9710619, 10943845, 11073988, 11078522, 12837248, 21447565]; TP53.